Relations between molecules in a Homo sapiens pathway from HumanCyc.
Pathway Commons derived these pairs by rule from the database's reactions. Any PMIDs belong to those reactions, and may not test the pair.

ubiquinones is consumed under control of MT-ND1, MT-ND2, MT-ND3, MT-ND4, MT-ND4L, MT-ND5, MT-ND6, NDUFA1, NDUFA10, NDUFA11, NDUFA12, NDUFA13, NDUFA2, NDUFA3, NDUFA4L2, NDUFA5, NDUFA6, NDUFA7, NDUFA8, NDUFA9, NDUFAB1, NDUFB1, NDUFB10, NDUFB11, NDUFB2, NDUFB3, NDUFB4, NDUFB5, NDUFB6, NDUFB7, NDUFB8, NDUFB9, NDUFC1, NDUFC2, NDUFS1, NDUFS2, NDUFS3, NDUFS4, NDUFS5, NDUFS6, NDUFS7, NDUFS8, NDUFV1, NDUFV2, NDUFV3; SDHA, SDHB, SDHC, SDHD [PMID 6945861].
ubiquinol is consumed under control of CYC1, MT-CYB, UQCR10, UQCR11, UQCRB, UQCRC1, UQCRC2, UQCRFS1, UQCRH, UQCRQ [PMID 8592474].
succinate(2-) is consumed under control of SDHA, SDHB, SDHC, SDHD [PMID 6945861, 8682198, 14249115, 14946179, 15652751, 15987702 and 8 more].
ubiquinones is used to produce fumarate(2-), ubiquinol.
ubiquinol is used to produce ubiquinones.
succinate(2-) is used to produce ubiquinol [PMID 8682198, 23564345, 23747254, 25564869]; fumarate(2-) [PMID 2843227, 6945861, 8682198, 14249115, 14946179, 15652751 and 9 more].
Each of CYC1, MT-CYB, UQCR10, UQCR11, UQCRB, UQCRC1, UQCRC2, UQCRFS1, UQCRH, UQCRQ controls production of ubiquinones [PMID 8592474].
Each of MT-ND1, MT-ND2, MT-ND3, MT-ND4, MT-ND5, MT-ND6, NDUFA1, NDUFA10, NDUFA11, NDUFA12, NDUFA13, NDUFA2, NDUFA3, NDUFA5, NDUFA6, NDUFA7, NDUFA8, NDUFA9, NDUFAB1, NDUFB1, NDUFB10, NDUFB11, NDUFB2, NDUFB3, NDUFB4, NDUFB5, NDUFB6, NDUFB7, NDUFB8, NDUFB9, NDUFC1, NDUFC2, NDUFS1, NDUFS2, NDUFS3, NDUFS4, NDUFS5, NDUFS6, NDUFS7, NDUFS8, NDUFV1, NDUFV2, NDUFV3 controls production of ubiquinol [PMID 9878551, 11695836, 12231006, 12837546, 14741580, 15250827 and 2 more].
Each of MT-ND4L, NDUFA4L2 controls production of ubiquinol.
Each of SDHA, SDHB, SDHC, SDHD controls production of ubiquinol [PMID 6945861, 8682198, 23564345, 23747254, 25564869]; fumarate(2-) [PMID 6945861, 8682198, 14249115, 14946179, 15652751, 15987702 and 8 more].
ubiquinones reacts with succinate(2-).
Found in complexes with one another: MT-ND1, MT-ND2, MT-ND3, MT-ND4, MT-ND4L, MT-ND5, MT-ND6, NDUFA1, NDUFA10, NDUFA11, NDUFA12, NDUFA13, NDUFA2, NDUFA3, NDUFA4L2, NDUFA5, NDUFA6, NDUFA7, NDUFA8, NDUFA9, NDUFAB1, NDUFB1, NDUFB10, NDUFB11, NDUFB2, NDUFB3, NDUFB4, NDUFB5, NDUFB6, NDUFB7, NDUFB8, NDUFB9, NDUFC1, NDUFC2, NDUFS1, NDUFS2, NDUFS3, NDUFS4, NDUFS5, NDUFS6, NDUFS7, NDUFS8, NDUFV1, NDUFV2, NDUFV3 [PMID 12611891, 12941961, 14681455, 15317750, 16756485, 16828051 and 5 more].
Found in complexes with one another: COX4I1, COX5A, COX5B, COX6A1, COX6B1, COX6C, COX7A2, COX7B, COX7C, COX8A, MT-CO1, MT-CO2, MT-CO3, NDUFA4 [PMID 14681455, 23260140, 30030361, 30030519].
Found in complexes with one another: CYC1, MT-CYB, UQCR10, UQCR11, UQCRB, UQCRC1, UQCRC2, UQCRFS1, UQCRH, UQCRQ [PMID 10066163, 14681455, 16937356, 28844695].
Found in complexes with one another: SDHA, SDHB, SDHC, SDHD [PMID 11803021, 14681455, 30030361].

Genes (73): COX4I1, COX5A, COX5B, COX6A1, COX6B1, COX6C, COX7A2, COX7B, COX7C, COX8A, CYC1, MT-CO1, MT-CO2, MT-CO3, MT-CYB, MT-ND1, MT-ND2, MT-ND3, MT-ND4, MT-ND4L, MT-ND5, MT-ND6, NDUFA1, NDUFA10, NDUFA11, NDUFA12, NDUFA13, NDUFA2, NDUFA3, NDUFA4, NDUFA4L2, NDUFA5, NDUFA6, NDUFA7, NDUFA8, NDUFA9, NDUFAB1, NDUFB1, NDUFB10, NDUFB11, NDUFB2, NDUFB3, NDUFB4, NDUFB5, NDUFB6, NDUFB7, NDUFB8, NDUFB9, NDUFC1, NDUFC2, NDUFS1, NDUFS2, NDUFS3, NDUFS4, NDUFS5, NDUFS6, NDUFS7, NDUFS8, NDUFV1, NDUFV2, NDUFV3, SDHA, SDHB, SDHC, SDHD, UQCR10, UQCR11, UQCRB, UQCRC1, UQCRC2, UQCRFS1, UQCRH, UQCRQ
Small molecules (4): fumarate(2-); succinate(2-); ubiquinol; ubiquinones

Pathway: aerobic respiration I (cytochrome c)